Automatic matches of the figure's words to Homo sapiens gene names (unchecked): BAX, IL10, C2, FCGR1A, FCGR2A, CD28, FCGR3A, CD86, HLA-DRB1, FCGR2B, HLA-DRB3, FCGR2C, TNF, IL6, MIR421

Caption: Layered network between rituximab and myasthenia gravis (MG). Diamond indicates drug, circles indicate drug target genes, rectangles indicate the MG risk pathways, and hexagons indicate MG risk genes that regulate the MG risk pathway. Many MG risk genes carry validated miRNA targets.
Paper: Construction of an miRNA-regulated drug-pathway network reveals drug repurposing candidates for myasthenia gravis. Yuze Cao, et al. Int J Mol Med. 2017 Feb;39(2):268-278. PMC5358695, F4
Pathway figure: Layered network between rituximab and myasthenia gravis (MG)
